Possible Homo sapiens genes, matched automatically to the figure's text: BNIP3, OPA1, ATG5

Caption: Effects of AEA on chronic heart failure via PI3K/AKT/Bnip3 pathway
Paper: Aconiti Lateralis Radix Praeparata ameliorates heart failure via PI3K/AKT/Bnip3 pathway. Wenxiu Liu, et al. Front Pharmacol. 2025;16(NA). PMC11979612, F12
Pathway figure: Aconiti Lateralis Radix Praeparata ameliorates heart failure via PI3K/AKT/Bnip3 pathway
